Relations between molecules in a Homo sapiens pathway from HumanCyc.
Pathway Commons derived these pairs by rule from the database's reactions. Any PMIDs belong to those reactions, and may not test the pair.

Each of SLC20A1, SLC20A2 catalyses a step that precedes the step catalysed by PNP [PMID 412851, 10649963, 29216956].
SLC34A2 catalyses a step that precedes the step catalysed by PNP [PMID 412851, 10649963, 20510259].
Each of nebularine, arsenate(2-) is consumed under control of PNP [PMID 412851, 10649963].
S-adenosyl-L-methionine zwitterion is consumed under control of N6AMT1 [PMID 18539146, 21193388]; TRMT112 [PMID 11978965, 18539146, 20123966, 21193388, 24086612, 25525153 and 1 more].
Each of Ribose-1-arsenate, (R)-dihydrolipoate is used to produce (R)-lipoate, D-ribofuranose, arsenous acid.
methylarsonous acid is used to produce methylarsonate(1-).
Each of nebularine, arsenate(2-) is used to produce Ribose-1-arsenate, purine nucleobase.
arsenic triglutathione(3-) is used to produce glutathionate(1-).
dimethylarsinous acid is used to produce (2S)-2-amino-5-[[(2R)-1-(carboxymethylamino)-3-(dimethylarsinothio)-1-oxopropan-2-yl]amino]-5-oxopentanoic acid, dimethylarsinate.
methylarsonate(1-) is used to produce methylarsonous acid; glutathione disulfide(2-) [PMID 11511179].
arsenous acid is used to produce arsenic triglutathione(3-).
glutathionate(1-) is used to produce (2S)-2-amino-5-[[(2R)-1-(carboxymethylamino)-3-(dimethylarsinothio)-1-oxopropan-2-yl]amino]-5-oxopentanoic acid, arsenic triglutathione(3-), methylarsonous acid; glutathione disulfide(2-) [PMID 31912, 237878, 807573, 932033, 1569062, 2501828 and 29 more].
S-adenosyl-L-methionine zwitterion is used to produce dimethylarsinous acid, trimethylarsine; S-adenosyl-L-homocysteine zwitterion [PMID 14705, 657528, 1508200, 1556110, 2585022, 2758725 and 350 more]; glutathionate(1-) [PMID 12441402].
N6AMT1 controls production of dimethylarsinous acid, glutathionate(1-) [PMID 21193388]; S-adenosyl-L-homocysteine zwitterion [PMID 18539146, 21193388].
PNP controls production of Ribose-1-arsenate, purine nucleobase [PMID 412851, 10649963].
TRMT112 controls production of dimethylarsinous acid, glutathionate(1-) [PMID 21193388]; S-adenosyl-L-homocysteine zwitterion [PMID 11978965, 18539146, 20123966, 21193388, 24086612, 25525153 and 1 more].
Ribose-1-arsenate reacts with (R)-dihydrolipoate.
Each of methylarsonous acid, dimethylarsinous acid, arsenous acid reacts with glutathionate(1-).
nebularine reacts with arsenate(2-).
methylarsonate(1-) reacts with glutathionate(1-) [PMID 11511179].
AQP7 controls transport of the chemical arsenous acid [PMID 11972053].
AQP9 controls transport of the chemical arsenous acid [PMID 15044109, 19341753].
SLC20A1 controls transport of the chemical sodium(1+) [PMID 2078500, 8041748, 8288239, 8302848, 8327470, 10198426 and 8 more]; arsenate(2-) [PMID 29216956].
SLC20A2 controls transport of the chemical sodium(1+) [PMID 2078500, 8288239, 8302848, 8327470, 10198426, 10329428 and 8 more]; arsenate(2-) [PMID 29216956].
SLC2A1 controls transport of the chemical arsenous acid [PMID 17064664].
SLC34A2 controls transport of the chemical sodium(1+) [PMID 2078500, 8288239, 8302848, 8327470, 10198426, 10329428 and 9 more]; arsenate(2-) [PMID 20510259].
Found in complexes with one another: N6AMT1, TRMT112 [PMID 14681455, 31061526, 34948388].

Genes (9): AQP7, AQP9, N6AMT1, PNP, SLC20A1, SLC20A2, SLC2A1, SLC34A2, TRMT112
Small molecules (20): (2S)-2-amino-5-[[(2R)-1-(carboxymethylamino)-3-(dimethylarsinothio)-1-oxopropan-2-yl]amino]-5-oxopentanoic acid; (R)-dihydrolipoate; (R)-lipoate; D-ribofuranose; Ribose-1-arsenate; S-adenosyl-L-homocysteine zwitterion; S-adenosyl-L-methionine zwitterion; arsenate(2-); arsenic triglutathione(3-); arsenous acid; dimethylarsinate; dimethylarsinous acid; glutathionate(1-); glutathione disulfide(2-); methylarsonate(1-); methylarsonous acid; nebularine; purine nucleobase; sodium(1+); trimethylarsine

Pathway: arsenic detoxification (mammals)